# hsa-miR-4533

Organism: Mus musculus
Source: miRTarBase
Content: experimentally tested microRNA to target interactions; genes are those of the organism named

Weak evidence from HITS-CLIP聽, PMID 24038734 (2):
- Tnfrsf10b (tumor necrosis factor receptor superfamily, member 10b)
- Ankrd69 (ankyrin repeat domain 69)
